Organism: Homo sapiens

Regulation collected from pathway and interaction resources:
ATR (Serine/threonine-protein kinase ATR) acts on [this gene product] [SPIKE; PMID 18077418]

Intercellular roles and location: intracellular

Target: NDRG3
Identifier: Q9UGV2
Protein name: Protein NDRG3